Transferase
Organism: Homo sapiens
Source: UniProt keyword, keyword

Members (1898):
- 113, A3GALT2, A4GALT, A4GNT, AADAT, AAK1, AANAT, AASDHPPT, AATK, ABAT, ABHD14B, ABHD5, ABL1, ABL2, ABO, ACAA1, ACAA2, ACAT1, ACAT2, ACLY, ACVR1, ACVR1B, ACVR1C, ACVR2A, ACVR2B, ACVRL1, ADCK1, ADCK2, ADCK5, ADK, ADPGK, AGK, AGL, AGPAT1, AGPAT2, AGPAT3, AGPAT4, AGPAT5, AGPS, AGXT, AGXT2, AK1, AK2, AK3, AK4, AK5, AK6, AK7, AK8, AK9
- AKT1, AKT2, AKT3, ALAS1, ALAS2, ALDH18A1, ALG1, ALG10, ALG10B, ALG11, ALG12, ALG13, ALG1L2, ALG2, ALG3, ALG5, ALG6, ALG8, ALG9, ALK, ALKBH8, ALPK1, ALPK2, ALPK3, AMFR, AMHR2, AMT, ANKIB1, ANKK1, ANTKMT, APRT, ARAF, AREL1, ARIH1, ARIH2, ARK2C, ARMT1, ART1, ART3, ART4, ART5, AS3MT, ASH1L, ASMT, ASMTL, ASPG, ATAT1, ATE1, ATG10, ATG3
- ATIC, ATM, ATPSCKMT, ATR, AURKA, AURKB, AURKC, AWAT1, AWAT2, AXL, B3GALNT1, B3GALNT2, B3GALT1, B3GALT2, B3GALT4, B3GALT5, B3GALT6, B3GALT9, B3GAT1, B3GAT2, B3GAT3, B3GLCT, B3GNT2, B3GNT3, B3GNT4, B3GNT5, B3GNT6, B3GNT7, B3GNT8, B3GNT9, B3GNTL1, B4GALNT1, B4GALNT2, B4GALNT3, B4GALNT4, B4GALT1, B4GALT2, B4GALT3, B4GALT4, B4GALT5, B4GALT6, B4GALT7, B4GAT1, BAAT, BARD1, BAZ1B, BCAT1, BCAT2, BCDIN3D, BCKDK
- BCR, BFAR, BHMT, BHMT2, BIRC2, BIRC3, BIRC6, BIRC7, BLK, BLOC1S1, BLVRB, BMP2K, BMPR1A, BMPR1B, BMPR2, BMX, BRAF, BRAP, BRCA1, BRSK1, BRSK2, BST1, BTK, BUB1, BUB1B, BUD23, C10orf90, C1GALT1, CAD, CAMK1, CAMK1D, CAMK1G, CAMK2A, CAMK2B, CAMK2D, CAMK2G, CAMK4, CAMKK1, CAMKK2, CAMKMT, CARM1, CARNMT1, CASD1, CASK, CBL, CBLB, CBLC, CBLL1, CBLL2, CBX4
- CCNB1IP1, CD38, CDC34, CDC42BPA, CDC42BPB, CDC42BPG, CDC7, CDIPT, CDK1, CDK10, CDK11A, CDK11B, CDK12, CDK13, CDK14, CDK15, CDK16, CDK17, CDK18, CDK19, CDK2, CDK20, CDK3, CDK4, CDK5, CDK5RAP1, CDK6, CDK7, CDK8, CDK9, CDKAL1, CDKL1, CDKL2, CDKL3, CDKL4, CDKL5, CDS1, CDS2, CDY1, CDY2A, CEPT1, CERK, CERS1, CERS2, CERS3, CERS4, CERS5, CERS6, CGAS, CHAT
- CHEK1, CHEK2, CHFR, CHKA, CHKB, CHPF, CHPF2, CHPT1, CHRAC1, CHST1, CHST10, CHST11, CHST12, CHST13, CHST14, CHST15, CHST2, CHST3, CHST4, CHST5, CHST6, CHST7, CHST8, CHST9, CHSY1, CHSY3, CHUK, CIITA, CILK1, CISD1, CIT, CKB, CKM, CKMT1A, CKMT2, CLK1, CLK2, CLK3, CLK4, CLN5, CLOCK, CLP1, CLYBL, CMAS, CMPK1, CMPK2, CMTR1, CMTR2, CNOT4, COASY
- COLGALT1, COLGALT2, COMT, COMTD1, COP1, COQ2, COQ3, COQ5, COQ8A, COQ8B, COX10, CPT1A, CPT1B, CPT1C, CPT2, CRAT, CREBBP, CRLS1, CROT, CRPPA, CS, CSF1R, CSGALNACT1, CSGALNACT2, CSK, CSKMT, CSNK1A1, CSNK1A1L, CSNK1D, CSNK1E, CSNK1G1, CSNK1G2, CSNK1G3, CSNK2A1, CSNK2A2, CSNK2A3, CTU1, CUL9, DAPK1, DAPK2, DAPK3, DBT, DCAF1, DCK, DCLK1, DCLK2, DCLK3, DCST1, DDR1, DDR2
- DGAT1, DGAT2, DGAT2L6, DGKA, DGKB, DGKD, DGKE, DGKG, DGKH, DGKI, DGKK, DGKQ, DGKZ, DGUOK, DHDDS, DHH, DHPS, DIMT1, DLAT, DLST, DMPK, DNMT1, DNMT3A, DNMT3B, DNTT, DOLK, DOT1L, DPAGT1, DPH1, DPH5, DPM1, DPY19L1, DPY19L2, DPY19L2P1, DPY19L2P2, DPY19L3, DPY19L4, DSTYK, DTWD1, DTWD2, DTX1, DTX2, DTX3, DTX3L, DTX4, DTYMK, DYRK1A, DYRK1B, DYRK2, DYRK3
- DYRK4, DZIP3, E4F1, ECE2, EEF1AKMT1, EEF1AKMT2, EEF1AKMT3, EEF1AKMT4, EEF1AKMT4-ECE2, EEF2K, EEF2KMT, EGFR, EGR2, EHMT1, EHMT2, EIF2AK1, EIF2AK2, EIF2AK3, EIF2AK4, ELOVL1, ELOVL2, ELOVL3, ELOVL4, ELOVL5, ELOVL6, ELOVL7, ELP3, EMG1, EOGT, EP300, EPHA1, EPHA10, EPHA2, EPHA3, EPHA4, EPHA5, EPHA6, EPHA7, EPHA8, EPHB1, EPHB2, EPHB3, EPHB4, ERBB2, ERBB3, ERBB4, ERN1, ERN2, ERVK-10, ERVK-11
- ERVK-18, ERVK-19, ERVK-25, ERVK-6, ERVK-7, ERVK-8, ERVK-9, ESCO1, ESCO2, ETFBKMT, ETNK1, ETNK2, EXT1, EXT2, EXTL1, EXTL2, EXTL3, EZH1, EZH2, F13A1, FAM20B, FAM20C, FAM86B1, FAM86B2, FAM86C1P, FAM86C2P, FANCL, FASN, FASTK, FBL, FBLL1, FCSK, FDFT1, FDPS, FER, FES, FGFR1, FGFR2, FGFR3, FGFR4, FGGY, FGR, FHIT, FICD, FKRP, FKTN, FLAD1, FLT1, FLT3, FLT4
- FN3K, FN3KRP, FNTA, FNTB, FPGT, FRK, FTCD, FTO, FTSJ1, FTSJ3, FUT1, FUT10, FUT11, FUT2, FUT3, FUT4, FUT5, FUT6, FUT7, FUT8, FUT9, FYN, G2E3, GAK, GAL3ST1, GAL3ST2, GAL3ST3, GAL3ST4, GALK1, GALK2, GALNT1, GALNT10, GALNT11, GALNT12, GALNT13, GALNT14, GALNT15, GALNT16, GALNT17, GALNT18, GALNT2, GALNT3, GALNT4, GALNT5, GALNT6, GALNT7, GALNT8, GALNT9, GALNTL6, GALT
- GAMT, GAPDH, GARS1, GART, GATM, GBA1, GBA2, GBE1, GBGT1, GCAT, GCK, GCNT1, GCNT2, GCNT3, GCNT4, GCNT7, GDPGP1, GFPT1, GFPT2, GGPS1, GGT1, GGT3P, GGT5, GGT6, GGT7, GK, GK2, GK3, GK5, GLT1D1, GLT6D1, GLT8D1, GLT8D2, GLUL, GLYAT, GLYATL1, GLYATL1B, GLYATL2, GLYATL3, GLYCTK, GMPPB, GNE, GNMT, GNPAT, GNPNAT1, GNPTAB, GOT1, GOT1L1, GOT2, GPAM
- GPAT2, GPAT3, GPAT4, GPHN, GPT, GPT2, GRK1, GRK2, GRK3, GRK4, GRK5, GRK6, GRK7, GSK3A, GSK3B, GSTA1, GSTA2, GSTA3, GSTA4, GSTA5, GSTK1, GSTM1, GSTM2, GSTM3, GSTM4, GSTM5, GSTO1, GSTO2, GSTP1, GSTT1, GSTT2, GSTT2B, GSTT4, GSTZ1, GTDC1, GTF2B, GTF3C4, GUK1, GXYLT1, GXYLT2, GYG1, GYG2, GYS1, GYS2, HACE1, HADH, HADHA, HADHB, HAS1, HAS2
- HAS3, HASPIN, HAT1, HCK, HDAC6, HECTD1, HECTD2, HECTD3, HECTD4, HECW1, HECW2, HEMK1, HEMK2, HENMT1, HERC1, HERC2, HERC3, HERC4, HERC5, HERC6, HERVK, HGSNAT, HHAT, HIPK1, HIPK2, HIPK3, HIPK4, HK1, HK2, HK3, HKDC1, HLTF, HMBS, HMGCS1, HMGCS2, HNMT, HPGDS, HPRT1, HS2ST1, HS3ST1, HS3ST2, HS3ST3A1, HS3ST3B1, HS3ST4, HS3ST5, HS3ST6, HS6ST1, HS6ST2, HS6ST3, HUNK
- HUWE1, HYKK, ICMT, IDNK, IGF1R, IHH, IKBKB, IKBKE, INMT, INSR, INSRR, IP6K1, IP6K2, IP6K3, IPMK, IPPK, IRAK1, IRAK4, IRF2BP1, IRF2BPL, ITCH, ITK, ITPK1, ITPKA, ITPKB, ITPKC, JADE2, JAK1, JAK2, JAK3, KALRN, KARS1, KAT2A, KAT2B, KAT5, KAT6A, KAT6B, KAT7, KAT8, KCMF1, KCTD11, KDR, KHK, KIAA1586, KIT, KMT2A, KMT2B, KMT2C, KMT2D, KMT5A
- KMT5B, KMT5C, KSR1, KSR2, KYAT1, KYAT3, LACC1, LANCL1, LARGE1, LARGE2, LATS1, LATS2, LCAT, LCK, LCLAT1, LCMT1, LCMT2, LFNG, LIAS, LIMK1, LIMK2, LIPT1, LIPT2, LMTK2, LMTK3, LNX1, LPCAT1, LPCAT2, LPCAT3, LPCAT4, LPGAT1, LRAT, LRGUK, LRRK1, LRRK2, LRSAM1, LTC4S, LTK, LTN1, LYN, MAB21L1, MAEA, MAK, MAP2K1, MAP2K2, MAP2K3, MAP2K4, MAP2K5, MAP2K6, MAP2K7
- MAP3K1, MAP3K10, MAP3K11, MAP3K12, MAP3K13, MAP3K14, MAP3K15, MAP3K19, MAP3K2, MAP3K20, MAP3K21, MAP3K3, MAP3K4, MAP3K5, MAP3K6, MAP3K7, MAP3K8, MAP3K9, MAP4K1, MAP4K2, MAP4K3, MAP4K4, MAP4K5, MAPK1, MAPK10, MAPK11, MAPK12, MAPK13, MAPK14, MAPK15, MAPK3, MAPK4, MAPK6, MAPK7, MAPK8, MAPK9, MAPKAPK2, MAPKAPK3, MAPKAPK5, MARCHF1, MARCHF10, MARCHF11, MARCHF2, MARCHF3, MARCHF4, MARCHF5, MARCHF6, MARCHF7, MARCHF8, MARCHF9
- MARK1, MARK2, MARK3, MARK4, MAST1, MAST2, MAST3, MAST4, MASTL, MAT1A, MAT2A, MATK, MB21D2, MBOAT1, MBOAT2, MBOAT4, MBOAT7, MCAT, MCM3AP, MDM2, MECOM, MELK, MEPCE, MERTK, MET, METTL1, METTL13, METTL15, METTL15P1, METTL16, METTL18, METTL21A, METTL21C, METTL21EP, METTL22, METTL23, METTL24, METTL25, METTL2A, METTL2B, METTL3, METTL4, METTL5, METTL6, METTL8, METTL9, MEX3C, MFNG, MGAT1, MGAT2
- MGAT3, MGAT4A, MGAT4B, MGAT4C, MGAT5, MGAT5B, MGMT, MGRN1, MGST1, MGST2, MGST3, MIB1, MIB2, MID1, MID2, MINK1, MKNK1, MKNK2, MKRN1, MKRN2, MKRN3, MKRN4P, MMAB, MMACHC, MOCOS, MOCS2, MOCS3, MOGAT1, MOGAT2, MOGAT3, MOK, MOS, MPST, MRM1, MRM2, MRM3, MSL2, MST1R, MTAP, MTFMT, MTOR, MTPAP, MTR, MUL1, MUSK, MVK, MYCBP2, MYLIP, MYLK, MYLK2
- MYLK3, MYLK4, MYO3A, MYO3B, NAA10, NAA11, NAA20, NAA30, NAA40, NAA50, NAA60, NAA80, NADK, NADK2, NAGK, NAGS, NAMPT, NANS, NAPRT, NAT1, NAT10, NAT14, NAT16, NAT2, NAT8, NAT8B, NAT8L, NAT9, NCOA1, NCOA3, NDST1, NDST2, NDST3, NDST4, NDUFAF5, NDUFAF7, NEDD4, NEDD4L, NEK1, NEK10, NEK11, NEK2, NEK3, NEK4, NEK5, NEK6, NEK7, NEK8, NEK9, NEURL1
- NEURL1B, NEURL3, NFS1, NFX1, NHLRC1, NIM1K, NLK, NME1, NME2, NME2P1, NME3, NME4, NME6, NME7, NMNAT1, NMNAT2, NMNAT3, NMRK1, NMRK2, NMT1, NMT2, NNMT, NOL9, NOP2, NOSIP, NRK, NSD1, NSD2, NSD3, NSMCE1, NSMCE2, NSUN2, NSUN3, NSUN4, NSUN5, NSUN5P1, NSUN5P2, NSUN6, NSUN7, NT5C2, NT5C3A, NTMT1, NTMT2, NTRK1, NTRK2, NTRK3, NUAK1, NUAK2, NUDT5, NUS1
- O00370, OAS1, OAS2, OAS3, OAT, OBI1, OBSCN, OGT, OSGEP, OSGEPL1, OTC, OXCT1, OXCT2, OXSM, OXSR1, PAFAH2, PAK1, PAK2, PAK3, PAK4, PAK5, PAK6, PANK1, PANK2, PANK3, PAPOLA, PAPOLB, PAPOLG, PAPSS1, PAPSS2, PARP1, PARP10, PARP11, PARP12, PARP14, PARP15, PARP16, PARP2, PARP3, PARP4, PARP6, PARP8, PARP9, PASK, PBK, PCIF1, PCK1, PCMT1, PCYT1A, PCYT1B
- PCYT2, PDGFRA, PDGFRB, PDIK1L, PDK1, PDK2, PDK3, PDK4, PDPK1, PDPK2P, PDSS1, PDSS2, PDXK, PDZRN3, PELI1, PELI2, PELI3, PEMT, PEX10, PEX2, PFKFB1, PFKFB2, PFKFB3, PFKFB4, PFKL, PFKM, PFKP, PGAP2, PGAP4, PGGT1B, PGK1, PGK2, PGM2L1, PGS1, PHF7, PHKG1, PHKG2, PI4K2A, PI4K2B, PI4KA, PI4KAP2, PI4KB, PIAS1, PIAS2, PIAS3, PIAS4, PIGA, PIGB, PIGG, PIGK
- PIGM, PIGN, PIGO, PIGV, PIGW, PIGZ, PIK3C2A, PIK3C2B, PIK3C2G, PIK3C3, PIK3CA, PIK3CB, PIK3CD, PIK3CG, PIK3R4, PIKFYVE, PIM1, PIM2, PIM3, PINK1, PIP4K2A, PIP4K2B, PIP4K2C, PIP5K1A, PIP5K1B, PIP5K1C, PIP5KL1, PJA1, PJA2, PKDCC, PKLR, PKM, PKMYT1, PKN1, PKN2, PKN3, PLA2G15, PLA2G4C, PLA2G4E, PLAAT1, PLAAT2, PLAAT3, PLAAT4, PLAAT5, PLK1, PLK2, PLK3, PLK4, PLOD3, PML
- PMS2P1, PMS2P11, PMVK, PNCK, PNKP, PNMT, PNP, PNPLA1, PNPLA3, PNPT1, POFUT1, POFUT2, POGLUT1, POGLUT2, POGLUT3, POLA1, POLB, POLD1, POLE, POLG, POLH, POLI, POLK, POLL, POLM, POLN, POLQ, POLR1A, POLR1B, POLR2A, POLR2B, POLR3A, POLR3B, POLRMT, POMGNT1, POMGNT2, POMK, POMT1, POMT2, PORCN, PPAT, PPIL2, PPIP5K1, PPIP5K2, PPP1R11, PRDM1, PRDM11, PRDM13, PRDM14, PRDM15
- PRDM16, PRDM2, PRDM4, PRDM5, PRDM6, PRDM7, PRDM8, PRDM9, PRDX6, PRIM1, PRIMPOL, PRKAA1, PRKAA2, PRKACA, PRKACB, PRKACG, PRKCA, PRKCB, PRKCD, PRKCE, PRKCG, PRKCH, PRKCI, PRKCQ, PRKCZ, PRKD1, PRKD2, PRKD3, PRKDC, PRKG1, PRKG2, PRKN, PRKX, PRKY, PRMT1, PRMT2, PRMT3, PRMT5, PRMT6, PRMT7, PRMT8, PRMT9, PRP4K, PRPF19, PRPS1, PRPS1L1, PRPS2, PSAT1, PSKH1, PSKH2
- PSTK, PTAR1, PTDSS1, PTDSS2, PTGES, PTK2, PTK2B, PTK6, PYGB, PYGL, PYGM, QPCT, QPCTL, QPRT, QTRT1, RABGGTA, RABGGTB, RAD18, RAF1, RAG1, RANBP2, RBBP6, RBCK1, RBKS, RBX1, RC3H1, RC3H2, RCHY1, RET, REV1, REV3L, RFFL, RFK, RFNG, RFWD3, RING1, RIOK1, RIOK2, RIOK3, RIPK1, RIPK2, RIPK3, RIPK4, RLIM, RMND5A, RMND5B, RNF10, RNF103, RNF111, RNF112
- RNF113A, RNF114, RNF115, RNF121, RNF123, RNF125, RNF126, RNF128, RNF13, RNF130, RNF133, RNF135, RNF138, RNF139, RNF14, RNF144A, RNF144B, RNF145, RNF146, RNF149, RNF152, RNF157, RNF166, RNF167, RNF168, RNF169, RNF170, RNF180, RNF181, RNF182, RNF183, RNF185, RNF186, RNF187, RNF19A, RNF19B, RNF2, RNF20, RNF212, RNF212B, RNF213, RNF216, RNF217, RNF220, RNF25, RNF26, RNF31, RNF34, RNF38, RNF39
- RNF4, RNF40, RNF41, RNF43, RNF5, RNF6, RNF7, RNF8, RNFT1, RNGTT, RNMT, ROCK1, ROCK2, ROR1, ROR2, ROS1, RPAP1, RPS6KA1, RPS6KA2, RPS6KA3, RPS6KA4, RPS6KA5, RPS6KA6, RPS6KB1, RPS6KB2, RPS6KC1, RPS6KL1, RRP8, RSKR, RXYLT1, RYK, SAMD8, SAMTOR, SAT1, SAT2, SATL1, SBK1, SBK2, SBK3, SCLY, SCP2, SELENOI, SELENOO, SEPHS1, SEPHS2, SEPSECS, SETD1A, SETD1B, SETD2, SETD3
- SETD4, SETD5, SETD6, SETD7, SETD9, SETDB1, SETDB2, SETMAR, SGK1, SGK2, SGK3, SGMS1, SGMS2, SH3RF1, SH3RF2, SH3RF3, SHH, SHMT1, SHMT2, SHPK, SHPRH, SIAH1, SIAH2, SIK1, SIK2, SIK3, SIRT1, SIRT2, SIRT3, SIRT4, SIRT5, SIRT6, SIRT7, SLC26A6, SLK, SMG1, SMS, SMURF1, SMURF2, SMYD1, SMYD2, SMYD3, SMYD4, SMYD5, SNRK, SOAT1, SOAT2, SPEG, SPHK1, SPHK2
- SPOUT1, SPTLC1, SPTLC2, SPTLC3, SRC, SRM, SRMS, SRPK1, SRPK2, SRPK3, ST3GAL1, ST3GAL2, ST3GAL3, ST3GAL4, ST3GAL5, ST3GAL6, ST6GAL1, ST6GAL2, ST6GALNAC1, ST6GALNAC2, ST6GALNAC3, ST6GALNAC4, ST6GALNAC5, ST6GALNAC6, ST8SIA1, ST8SIA2, ST8SIA3, ST8SIA4, ST8SIA5, ST8SIA6, STK10, STK11, STK16, STK17A, STK17B, STK24, STK25, STK26, STK3, STK31, STK32A, STK32B, STK32C, STK33, STK35, STK36, STK38, STK38L, STK39, STK4
- STK40, STT3A, STT3B, STUB1, STYK1, SUGCT, SULT1A1, SULT1A2, SULT1A3, SULT1A4, SULT1B1, SULT1C2, SULT1C3, SULT1C4, SULT1E1, SULT2A1, SULT2B1, SULT4A1, SULT6B1, SUV39H1, SUV39H2, SYK, SYVN1, TAF1, TAFAZZIN, TALDO1, TAMM41, TAOK1, TAOK2, TAOK3, TARBP1, TAT, TBK1, TEC, TEK, TENT2, TENT4A, TENT4B, TENT5A, TENT5B, TENT5C, TENT5D, TERT, TESK1, TESK2, TFB1M, TFB2M, TGFBR1, TGFBR2, TGM1
- TGM2, TGM3, TGM4, TGM5, TGM6, TGM7, TGS1, THAP9, THG1L, THUMPD2, THUMPD3, TIE1, TIPARP, TK1, TK2, TKFC, TKT, TKTL1, TKTL2, TLCD3B, TLK1, TLK2, TMEM129, TMEM260, TMEM68, TMT1A, TMT1B, TMTC1, TMTC2, TMTC3, TMTC4, TNFAIP3, TNIK, TNK1, TNK2, TNKS, TNKS2, TNNI3K, TOMT, TOPORS, TP53RK, TPK1, TPMT, TPST1, TPST2, TRAF2, TRAF3, TRAF3IP2, TRAF4, TRAF6
- TRAF7, TRAIP, TRDMT1, TRIM11, TRIM13, TRIM15, TRIM16, TRIM17, TRIM2, TRIM21, TRIM22, TRIM23, TRIM24, TRIM25, TRIM26, TRIM27, TRIM28, TRIM3, TRIM31, TRIM32, TRIM33, TRIM34, TRIM35, TRIM36, TRIM37, TRIM38, TRIM39, TRIM4, TRIM40, TRIM41, TRIM45, TRIM47, TRIM48, TRIM5, TRIM50, TRIM52, TRIM55, TRIM56, TRIM58, TRIM59, TRIM6, TRIM62, TRIM63, TRIM65, TRIM68, TRIM69, TRIM7, TRIM71, TRIM72, TRIM8
- TRIM9, TRIML1, TRIML2, TRIO, TRIP12, TRIT1, TRMO, TRMT1, TRMT10A, TRMT10B, TRMT10C, TRMT11, TRMT12, TRMT13, TRMT1L, TRMT2A, TRMT2B, TRMT44, TRMT5, TRMT61A, TRMT61B, TRMT9B, TRMU, TRNT1, TRPM6, TRPM7, TRPT1, TSR3, TSSK1B, TSSK2, TSSK3, TSSK4, TSSK6, TST, TSTD1, TTBK1, TTBK2, TTC3, TTK, TTN, TUT1, TUT4, TUT7, TXK, TYK2, TYMP, TYMS, TYRO3, TYW3, UAP1
- UAP1L1, UBA2, UBE2A, UBE2B, UBE2C, UBE2D1, UBE2D2, UBE2D3, UBE2D4, UBE2E1, UBE2E2, UBE2E3, UBE2F, UBE2G1, UBE2G2, UBE2H, UBE2I, UBE2J1, UBE2J2, UBE2K, UBE2L3, UBE2L5, UBE2L6, UBE2M, UBE2N, UBE2O, UBE2Q1, UBE2Q2, UBE2QL1, UBE2R2, UBE2S, UBE2T, UBE2U, UBE2W, UBE2Z, UBE3A, UBE3B, UBE3C, UBE3D, UBE4A, UBE4B, UBIAD1, UBOX5, UBR1, UBR2, UBR3, UBR4, UBR5, UBR7, UCK1
- UCK2, UCKL1, UFL1, UGCG, UGGT1, UGGT2, UGP2, UGT1A1, UGT1A10, UGT1A3, UGT1A4, UGT1A5, UGT1A6, UGT1A7, UGT1A8, UGT1A9, UGT2A1, UGT2A2, UGT2A3, UGT2B10, UGT2B11, UGT2B15, UGT2B17, UGT2B28, UGT2B4, UGT2B7, UGT3A1, UGT3A2, UGT8, UHMK1, UHRF1, UHRF2, ULK1, ULK2, ULK3, ULK4, UMPS, UNKL, UPP1, UPP2, USP36, UST, VCPKMT, VRK1, VRK2, VRK3, WDR24, WEE1, WEE2, WNK1
- WNK2, WNK3, WNK4, WWP1, WWP2, XIAP, XXYLT1, XYLB, XYLT1, XYLT2, YES1, YKT6, YRDC, ZAP70, ZBED1, ZCCHC4, ZDHHC1, ZDHHC11, ZDHHC11B, ZDHHC12, ZDHHC13, ZDHHC14, ZDHHC15, ZDHHC16, ZDHHC17, ZDHHC18, ZDHHC19, ZDHHC2, ZDHHC20, ZDHHC21, ZDHHC22, ZDHHC23, ZDHHC24, ZDHHC3, ZDHHC4, ZDHHC5, ZDHHC6, ZDHHC7, ZDHHC8, ZDHHC9, ZFP91, ZNF451, ZNF598, ZNRF1, ZNRF2, ZNRF3, ZNRF4, ZSWIM2